threo-pentos-2-ulose
Bos taurus, Comparative Toxicogenomics Database, MeSH C067906

Threo-pentos-2-ulose results in decreased activity of protein:
- GSR (PMID 9175718)
